Organism: Caenorhabditis elegans

Receptors in cell-cell communication lists:
1. nrx-1: listed by Armingol 2022; Neuronal communication; membrane-bound; Neuroligin to Neurexin; literature supported

Ligand: nlg-1
Protein name: Neuroligin-1